MNXR167915: reaction in the MetaNetX namespace

Reaction: 1-O-hexadecyl-2-acetyl-sn-glycerol (MNXM145538) + (9Z,12Z)-octadecadienoyl-CoA (MNXM735506) = 1-O-hexadecyl-2-acetyl-3-(9Z,12Z)-octadecadienoyl-sn-glycerol (MNXM146835) + CoA (MNXM727276)
Mass and charge balanced.
Compounds:
- 1-O-hexadecyl-2-acetyl-sn-glycerol (MNXM145538; chebi:75936), C21H42O4, charge 0, SMILES CCCCCCCCCCCCCCCCOC[C@H](CO)OC(C)=O
- (9Z,12Z)-octadecadienoyl-CoA (MNXM735506; chebi:57383), C39H62N7O17P3S, charge -4, SMILES CCCCC/C=C\C/C=C\CCCCCCCC(=O)SCCNC(=O)CCNC(=O)[C@H](O)C(C)(C)COP(=O)([O-])OP(=O)([O-])OC[C@H]1O[C@@H](N2C=NC3=C2N=CN=C3N)[C@H](O)[C@@H]1OP(=O)([O-])[O-]
- 1-O-hexadecyl-2-acetyl-3-(9Z,12Z)-octadecadienoyl-sn-glycerol (MNXM146835; chebi:77676), C39H72O5, charge 0, SMILES CCCCC/C=C\C/C=C\CCCCCCCC(=O)OC[C@@H](COCCCCCCCCCCCCCCCC)OC(C)=O
- CoA (MNXM727276; chebi:57287), C21H32N7O16P3S, charge -4, SMILES CC(C)(COP(=O)([O-])OP(=O)([O-])OC[C@H]1O[C@@H](N2C=NC3=C2N=CN=C3N)[C@H](O)[C@@H]1OP(=O)([O-])[O-])[C@@H](O)C(=O)NCCC(=O)NCCS

The same reaction in each source database:
- Rhea 41015: 1-O-hexadecyl-2-acetyl-sn-glycerol + (9Z,12Z)-octadecadienoyl-CoA = 1-O-hexadecyl-2-acetyl-3-(9Z,12Z)-octadecadienoyl-sn-glycerol + CoA
